Curated chemical-gene interactions, Comparative Toxicogenomics Database
Organism: Chelon auratus

The compound results in increased activity of protein:
- CAT (PMID 18355877)

Compound: Mercury (MeSH D008628)
